Relations of Homo sapiens PNPO in KEGG, through Pathway Commons
The pairs below are inferred automatically from reactions and complexes. Any citations are for those, not for the pair itself.

PNPO catalyses a step that follows the step catalysed by AOC1 [PMID 2051998, 3111885, 6380540, 8920635, 9119395, 9131641 and 9 more]; CAT; DDO; SUOX.
PNPO catalyses a step that precedes the step catalysed by GPX6 [PMID 12824491].